Ortholog: ubiquitin carboxyl-terminal hydrolase 16/45
KEGG ortholog K11844
Symbol: USP16_45
EC: 3.4.19.12

## Pathways
Polycomb repressive complex (map03083)

## Diseases
Leber congenital amaurosis (H00837)

## Functional classification
KEGG Orthology (KO) > Brite Hierarchies > Protein families: metabolism > Peptidases and inhibitors
KEGG Orthology (KO) > Brite Hierarchies > Protein families: genetic information processing > Ubiquitin system
Enzymes > 3. Hydrolases > 3.4  Acting on peptide bonds (peptidases) > 3.4.19  Omega peptidases > 3.4.19.12  ubiquitinyl hydrolase 1
Peptidases and inhibitors > Cysteine peptidases > Family C19: ubiquitin-specific protease family
Ubiquitin system > Deubiquitinating enzyme (DUB) > Ubiquitin-specific proteases (UBPs) > UBP/USP

## Genes in model organisms
Homo sapiens (human): USP16, USP45
Mus musculus (house mouse): Usp16, Usp45
Drosophila melanogaster (fruit fly): Usp16-45
Arabidopsis thaliana (thale cress): UBP2, UBP1
Rattus norvegicus (rat): Usp16, Usp45
Danio rerio (zebrafish): usp45, usp16
Schizosaccharomyces pombe (fission yeast): ubp7
Oryza sativa japonica (Japanese rice): 4346103, 4346106, 4346107, 4346108, 4346109, 4347503, 9270757

## Cross-references
GO: 0004843

## References
Joo HY et al. Regulation of cell cycle progression and gene expression by H2A deubiquitination. Nature 449:1068-72 (2007) doi:10.1038/nature06256
